Automatic matches of the figure's words to Homo sapiens gene names (unchecked): SMO, KIF7, SUFU, GLI1, GLI3, GLI2

Caption: Hedgehog signaling pathway and potential RNAi targets. HHN, Hedgehog N–terminal fragment; SMO, Smoothened; KIF7, Kinesin family member 7; SUFU, suppressor of fused homologue; GLI, Glioma-Associated Oncogene Homolog 1.
Paper: Nanoparticle-Based RNAi Therapeutics Targeting Cancer Stem Cells: Update and Prospective. Yongquan Tang, et al. Pharmaceutics. 2021 Dec;13(12):2116. PMC8708448, F4
Pathway figure: Nanoparticle-Based RNAi Therapeutics Targeting Cancer Stem Cells: Update and Prospective
